Organism: Homo sapiens
Source: miRTarBase
Content: experimentally tested microRNA to target interactions; genes are those of the organism named

Repressed targets with strong evidence (2):
- GRN (granulin precursor): Luciferase reporter assay, Western blot (site AGGCCTCCCTAGCACCTCTCCCTAACCAAATTCTCCCTGGA, AGGCCTCCCTAGCACCTCCCCCTAACCAAATTCTCCCTGGA); PMID 18723524
- SPHK1 (sphingosine kinase 1): Luciferase reporter assay, qRT-PCR, Western blot (site AGACCCCCACCCCACGAACCAAA, AGACCCCCACCCCACGCCAACCA); PMID 27725903

Weak evidence from HITS-CLIP, PMID 19536157 (7):
GPR155, MC2R, MSR1, PER2, POU2F2, PYGO2, TRABD2A

Weak evidence from HITS-CLIP, PMID 21572407 (1):
EXOC2

Weak evidence from HITS-CLIP, PMID 23313552 (3):
EBNA1BP2 KLHL7 RNF115

Weak evidence from HITS-CLIP, PMID 23706177 (1):
- CPA4 (carboxypeptidase A4)

Weak evidence from HITS-CLIP, PMID 23824327 (11):
- CHD4 (chromodomain helicase DNA binding protein 4)
- CHRM2 (cholinergic receptor muscarinic 2)
- KIF1C (kinesin family member 1C)
- LRRC15 (leucine rich repeat containing 15)
- PAX1 (paired box 1)
- PPP1R12B (protein phosphatase 1 regulatory subunit 12B)
- RNF122 (ring finger protein 122)
- SLC35B3 (solute carrier family 35 member B3)
- SNAPC3 (small nuclear RNA activating complex polypeptide 3)
- TRIM14 (tripartite motif containing 14)
- ZNF557 (zinc finger protein 557)

Weak evidence from HITS-CLIP, PMID 24906430 (1):
ZFP14

Weak evidence from HITS-CLIP, PMID 27418678 (6):
LRATD1, ZFHX3, SH3BP2, POU2F1, HMBOX1, PIK3C3

Weak evidence from PAR-CLIP, PMID 20371350 (3):
- RPL15 (ribosomal protein L15)
- RAPGEF2 (Rap guanine nucleotide exchange factor 2)
- ALKBH5 (alkB homolog 5, RNA demethylase)

Weak evidence from PAR-CLIP, PMID 21572407 (4):
DUSP1, GTF2A1, RAP2C, SLX4

Weak evidence from PAR-CLIP, PMID 22012620 (1):
ARL8B

Weak evidence from PAR-CLIP, PMID 22100165 (1):
- DIP2C-AS1 (DIP2C antisense RNA 1)

Weak evidence from PAR-CLIP, PMID 22291592 (2):
BBX, PCDHGB4

Weak evidence from PAR-CLIP, PMID 23446348 (9):
- CREBZF (CREB/ATF bZIP transcription factor)
- H2AC8 (H2A clustered histone 8)
- CD38 (CD38 molecule)
- H3C7 (H3 clustered histone 7)
- PSMB9 (proteasome 20S subunit beta 9)
- CERS2 (ceramide synthase 2)
- H3C4 (H3 clustered histone 4)
- H2AC13 (H2A clustered histone 13)
- H4C8 (H4 clustered histone 8)

Weak evidence from PAR-CLIP, PMID 23592263 (12):
DYNLL1 MDFIC NDUFB5 NPEPPS PHF19 PSMA1 RGL2 SFT2D2 SLC39A9 STX16 TMED7 UBE4A

Weak evidence from PAR-CLIP, PMID 26701625 (1):
- MECP2 (methyl-CpG binding protein 2)

Weak evidence from PAR-CLIP, PMID 27292025 (3):
CCDC15 DCAF12 MAP7

microRNA: hsa-miR-659-3p
